Relations of Homo sapiens carbon dioxide in INOH, through Pathway Commons
These relations were computed from reaction records, so a cited paper may support only one of the underlying steps. Where INOH names a whole class, such as kinases, every member is listed, tested or not.

carbon dioxide is used to produce (S)-Malic acid; (S)-methylmalonaldehydic acid; 5-amino-1-(5-phospho-D-ribosyl)imidazole-4-carboxylic acid; Isocitric acid; Oxaloacetate; coenzyme A.